AMELY: pathway-derived functional interactions
Reactome functional interaction network. Organism: Homo sapiens.

- AMELY is acted on by [expression control] NFIC.